Organism: Homo sapiens
Modification: phosphorylation

Substrates and sites (the sources may list a subunit or partner of the modifying enzyme):
1. [this protein]: Thr205 [PhosphoSite]

Enzyme: ENPP3
Protein name: Ectonucleotide pyrophosphatase/phosphodiesterase family member 3